Candidate Homo sapiens genes, from OCR of the figure and alias matching: PRKAG2, PRKAA1, PRKAA2, PRKAB1, PRKAB2, PRKAG1, PRKAG3, C5, C7, C8B, C8G, C9, C6, C8A, NDUFA8

Caption: Summary and proposed working model for the role of the stress polarity signaling (SPS) pathway in the gut barrier. Genetic, epigenetic, or dysbiosis-induced inhibition of the SPS-pathway leading to stress-induced tight junction-collapse and loss of cell polarity. Loss of the SPS-pathway (in aging and during cancer initiation) is accompanied by collapse of epithelial tight junctions and loss of cell polarity, which is permissive to a gene expression signature that promotes leakiness of the gut barrier (high claudin-2) and inflammation (MCP1, IL8). Pharmacologic augmentation of the SPS-pathway with AMPK agonists may resist and reverse the above.
Paper: The stress polarity signaling (SPS) pathway serves as a marker and a target in the leaky gut barrier: implications in aging and cancer. Pradipta Ghosh, et al. Life Sci Alliance. 2020 Mar;3(3):e201900481. PMC7012149, Figure 4
Pathway figure: Summary of findings and working model
